Organisms with evidence: not recorded in this copy
Source: MetaCyc
The source copy stores no step order; order and directions below are inferred from shared metabolites.

Reaction steps:
1. apratoxin intermediate-[PCP domain within AprL NRPS] => apratoxin A + a holo-PCP domain within [AprL NRPS]
   enzyme: apratoxin non-ribosomal peptide synthase AprL, gene not recorded
   follows step 3
2. L-proline + a holo-PCP domain within [AprL NRPS] + ATP => L-prolyl-[PCP domain within AprLK NRPS] + AMP + diphosphate (EC 6.2.1.53)
   enzyme: apratoxin non-ribosomal peptide synthase AprL, gene not recorded
3. apratoxin intermediate-[PCP domain within AprK NRPS] + L-prolyl-[PCP domain within AprLK NRPS] => apratoxin intermediate-[PCP domain within AprL NRPS] + a holo-PCP domain within [AprK NRPS] + H+
   enzyme: apratoxin non-ribosomal peptide synthase AprL, gene not recorded
   follows step 5
4. L-isoleucine + a holo-PCP domain within [AprK NRPS] + ATP => L-isoleucinyl-[PCP domain within AprK NRPS] + AMP + diphosphate (EC 6.2.1.-)
   enzyme: apratoxin non-ribosomal peptide synthase AprK, gene not recorded
5. apratoxin intermediate-[PCPII domain within AprJ NRPS] + L-isoleucinyl-[PCP domain within AprK NRPS] + S-adenosyl-L-methionine => apratoxin intermediate-[PCP domain within AprK NRPS] + a holo-PCPII domain within [AprJ NRPS] + S-adenosyl-L-homocysteine + 2 H+
   enzyme: apratoxin non-ribosomal peptide synthase AprK, gene not recorded
   follows step 7
6. L-alanine + a holo-PCPII domain within [AprJ NRPS] + ATP => L-alanyl-[PCPII domain within AprJ NRPS] + AMP + diphosphate (EC 6.2.1.67)
   enzyme: apratoxin non-ribosomal peptide synthase AprJ (second module), gene not recorded
7. apratoxin intermediate-[PCPI domain within AprJ NRPS] + L-alanyl-[PCPII domain within AprJ NRPS] + S-adenosyl-L-methionine => apratoxin intermediate-[PCPII domain within AprJ NRPS] + a holo-PCPI domain within [AprJ NRPS] + S-adenosyl-L-homocysteine + 2 H+
   enzyme: apratoxin non-ribosomal peptide synthase AprJ (second module), gene not recorded
   follows step 9
8. L-tyrosine + ATP + a holo-PCPI domain within [AprJ NRPS] => tyrosyl-[PCPI domain within AprJ NRPS] + AMP + diphosphate (EC 6.2.1.M39)
   enzyme: apratoxin non-ribosomal peptide synthase AprJ (first module), gene not recorded
9. apratoxin intermediate-[AprI PKS] + tyrosyl-[PCPI domain within AprJ NRPS] + S-adenosyl-L-methionine => apratoxin intermediate-[PCPI domain within AprJ NRPS] + a holo ACP domain within [AprI PKS] + S-adenosyl-L-homocysteine + 2 H+
   enzyme: apratoxin non-ribosomal peptide synthase AprJ (first module), gene not recorded
   follows step 10
10. aparatoxin intermediate-[non-ribosomal peptide synthase AprH] + malonyl-CoA + a holo ACP domain within [AprI PKS] + S-adenosyl-L-methionine + NADPH + H+ => apratoxin intermediate-[AprI PKS] + a holo-[non-ribosomal peptide synthase AprH] + S-adenosyl-L-homocysteine + NADP+ + coenzyme A + CO2 + H2O
   enzyme: apratoxin polyketide synthase AprI, gene not recorded
   follows step 12
11. L-cysteine + a holo-[non-ribosomal peptide synthase AprH] + ATP => L-cysteinyl-[non-ribosomal peptide synthase AprH] + AMP + diphosphate (EC 6.2.1.69)
   enzyme: apratoxin non-ribosomal peptide synthase AprH, gene not recorded
12. (2S,3S,5S,7S)-3,7-dihydroxy-2,5,8,8-tetramethylnonanoyl-[ACP domain within AprG PKS] + L-cysteinyl-[non-ribosomal peptide synthase AprH] => aparatoxin intermediate-[non-ribosomal peptide synthase AprH] + a holo ACP domain within [AprG PKS] + H2O + H+
   enzyme: apratoxin non-ribosomal peptide synthase AprH, gene not recorded
   follows step 16
13. acetyl-CoA + (5S)-5-hydroxy-6,6-dimethyl-3-oxoheptanoyl-[AprC acyl-carrier protein] + H2O => (5S)-3-acetyl-3,5-dihydroxy-6,6-dimethyl-3-acetyl-heptanoyl[AprC acyl-carrier protein] + coenzyme A + H+ (EC 2.3.3.10)
   enzyme: apratoxin HMG-CoA synthase-like enzyme, gene not recorded
   follows step 17
14. (5S)-3-acetyl-3,5-dihydroxy-6,6-dimethyl-3-acetyl-heptanoyl[AprC acyl-carrier protein] => (5S)-3-acetyl-6,6-dimethyl-5-hydroxy-hept-2-enoyl-[AprC acyl-carrier protein] + H2O (EC 4.2.1.-)
   enzyme: enoyl-[acp] hydratase AprF, gene not recorded
15. (5S)-3-acetyl-6,6-dimethyl-5-hydroxy-hept-2-enoyl-[AprC acyl-carrier protein] + H+ => (5S)-5-hydroxy-3,6,6-trimethylhept-2-enoyl-[AprC acyl-carrier protein] + CO2
   enzyme: apratoxin polyketide synthase AprG, gene not recorded
16. (5S)-5-hydroxy-3,6,6-trimethylhept-2-enoyl-[AprC acyl-carrier protein] + a holo ACP domain within [AprG PKS] + malonyl-CoA + S-adenosyl-L-methionine + 2 NADPH + 2 H+ => (2S,3S,5S,7S)-3,7-dihydroxy-2,5,8,8-tetramethylnonanoyl-[ACP domain within AprG PKS] + coenzyme A + CO2 + S-adenosyl-L-homocysteine + 2 NADP+ + a holo [AprC acyl-carrier protein]
   enzyme: apratoxin polyketide synthase AprG, gene not recorded
   follows step 12
17. (5S)-5-hydroxy-6,6-dimethyl-3-oxoheptanoyl-[ACPII domain within AprB PKS] + a holo [AprC acyl-carrier protein] => (5S)-5-hydroxy-6,6-dimethyl-3-oxoheptanoyl-[AprC acyl-carrier protein] + a holo ACPII domain within [AprB PKS]
   enzyme: beta-ketoacyl synthase AprD, gene not recorded
   follows step 18
18. (3S)-3-hydroxy-4,4-dimethylbutanoyl-[ACPI domain within AprB PKS] + malonyl-CoA + a holo ACPII domain within [AprB PKS] + H+ => (5S)-5-hydroxy-6,6-dimethyl-3-oxoheptanoyl-[ACPII domain within AprB PKS] + coenzyme A + CO2 + a holo ACPI domain within [AprB PKS]
   enzyme: apratoxin polyketide synthase AprB, gene not recorded
   follows step 21
19. 2 S-adenosyl-L-methionine + malonyl-[ACP domain within AprA PKS] => 2 S-adenosyl-L-homocysteine + 2,2-dimethylmalonyl-[ACP domain within AprA PKS] + 2 H+ (EC 2.1.1.-)
   enzyme: apratoxin loading module MT1 methyltransferase, gene not recorded
   follows step 22
20. S-adenosyl-L-methionine + 2,2-dimethylmalonyl-[ACP domain within AprA PKS] => pivaloyl-[ACP domain within AprA PKS] + S-adenosyl-L-homocysteine + CO2 (EC 2.1.1.-)
   enzyme: apratoxin loading module MT2 methyltransferase/decarboxylase, gene not recorded
21. pivaloyl-[ACP domain within AprA PKS] + a holo ACPI domain within [AprB PKS] + malonyl-CoA + NADPH + 2 H+ => (3S)-3-hydroxy-4,4-dimethylbutanoyl-[ACPI domain within AprB PKS] + a holo ACP domain within [AprA PKS] + coenzyme A + CO2 + NADP+
   enzyme: apratoxin polyketide synthase AprB, gene not recorded
   follows step 18
22. a holo ACP domain within [AprA PKS] + malonyl-CoA => malonyl-[ACP domain within AprA PKS] + coenzyme A
   enzyme: malonyl CoA-acyl carrier protein transacylase, gene not recorded

This is the pathway apratoxin A biosynthesis

Identifier: PWY-8361
Pathway class: Toxin Biosynthesis
Expected taxonomic range: Cyanobacteriota
